Relations of Homo sapiens CD22 in Comparative Toxicogenomics Database, through Pathway Commons
This database curates links between chemicals and genes. Its gene-to-gene pairs are inferred by rule, often only because both genes are linked to the same chemical, so the cited papers may not show a direct effect.

CD22 has its expression controlled by ESR2 [PMID 20404318].
CD22 is affected by 17beta-estradiol [PMID 20404318, 31614463]; Aflatoxin B2 alpha [PMID 30157460]; Arsenic Trioxide [PMID 20458559]; BKM120 [PMID 36139627]; CGP 52608 [PMID 28238834]; N(alpha)-methyl-L-tryptophan [PMID 31054353]; O-methyleugenol [PMID 32234424]; Zinc deficiency [PMID 15226459]; aflatoxin B1 [PMID 27153756, 30157460]; all-trans-retinoic acid [PMID 15498508, 21934132, 23830798]; aristolochic acid A [PMID 33212167]; benzo[a]pyrene [PMID 27901495]; bis(2-ethylhexyl) phthalate [PMID 31163220]; bryostatin 1 [PMID 10741703]; butanal [PMID 26079696]; cisplatin [PMID 27392435]; dicrotophos [PMID 28302478]; ethyl methanesulfonate [PMID 23649840]; fonofos [PMID 22847954]; formaldehyde [PMID 23649840, 27905399]; fulvestrant [PMID 31601247]; kojic acid [PMID 16595896]; leflunomide [PMID 28988120]; methyl methanesulfonate [PMID 23649840]; ochratoxin A [PMID 29098329].
CD22 is affected by parathion [PMID 22847954]; perfluorohexanesulfonic acid [PMID 25812627]; perfluorononanoic acid [PMID 25812627]; perfluorooctane-1-sulfonic acid [PMID 25812627]; perfluorooctanoic acid [PMID 25812627]; propanal [PMID 26079696]; silicon dioxide [PMID 25895662]; sotorasib [PMID 36139627]; sulforaphane [PMID 31838189]; tamibarotene [PMID 15498508]; terbufos [PMID 22847954]; testosterone [PMID 33359661]; trametinib [PMID 36139627]; tris(2-butoxyethyl) phosphate [PMID 29024780]; urethane [PMID 28818685]; valproic acid [PMID 29154799]; zinc sulfate [PMID 15226459].
CD22 is in a complex with RORA.